Tixagevimab Action Pathway (PW127597)

Organism: Homo sapiens
Category: Drug Action

Summary:
Tixagevimab is an extended half-life recombinant monoclonal IgG1κ antibody directed against the SARS-CoV-2 S protein for COVID-19 prophylaxis in individuals unable to undergo COVID-19 immunization.Tixagevimab, in combination with cilgavimab, was issued an FDA emergency use authorization on December 9, 2021. The combination of drugs was packaged as EVUSHELD and was granted marketing authorization by the EMA on March 28, 2022, then it was approved in Canada later on April 14, 2022. Certain SAR-CoV-2 Omicron subvariants may be associated with resistence to EVUSHELD. SARS-CoV-2 enters host cells via the interaction between the trimeric spike (S) glycoprotein and host cell angiotensin-converting enzyme 2 (ACE2). Cilgavimab inhibits S glycoprotein by blocking the interaction between it and the host ACE2 protein. This inhibits the binding and entry of the virion into the host cell. This prevents viral replication and propagation.

Proteins:
Angiotensin-converting enzyme 2 (ACE2, Q9BYF1)

Compounds and other labels in the diagram:
Chloride ion; Glycoprotein; Inhibition; Magnesium; Manganese; Protein; Ribosome; Zinc (II) ion

References:
PMID 32651581, PMID 32668443, PMID 34548634, PMID 29126136